S-adenosyl-L-methionine biosynthesis in Salmonella newport (strain SL254)

Class: Amino-acid biosynthesis

Sub-pathway: S-adenosyl-L-methionine from L-methionine
Step 1 of 1: S-adenosylmethionine synthase, gene metK (SNSL254_A3336), UniProt B4T5J6, EC 2.5.1.6
  L-methionine + ATP + H2O = S-adenosyl-L-methionine + phosphate + diphosphate [RHEA:21080]
  Cofactors: Mg(2+), K(+)
  Location: Cytoplasm
  Function: Catalyzes the formation of S-adenosylmethionine (AdoMet) from methionine and ATP. The overall synthetic reaction is composed of two sequential steps, AdoMet formation and the subsequent tripolyphosphate hydrolysis which occurs prior to release of AdoMet from the enzyme.
  Evidence for the pathway: by sequence model
